Reaction: diphosphate (MNXM11) + 7-epi-sesquithujene (MNXM738598) = (2E,6E)-farnesyl diphosphate (MNXM1363833)
Mass and charge balanced.
Compounds:
- diphosphate (MNXM11; chebi:33019), HO7P2, charge -3, SMILES [H]OP(=O)([O-])OP(=O)([O-])[O-]
- 7-epi-sesquithujene (MNXM738598; chebi:63710), C15H24, charge 0, SMILES CC(C)=CCC[C@@H](C)[C@@]12CC=C(C)[C@@H]1C2
- (2E,6E)-farnesyl diphosphate (MNXM1363833; chebi:175763), C15H25O7P2, charge -3, SMILES CC(C)=CCC/C(C)=C/CC/C(C)=C/COP(=O)([O-])OP(=O)([O-])[O-]

The same reaction in each source database:
- KEGG: trans,trans-Farnesyl diphosphate <=> 7-epi-Sesquithujene + Diphosphate
- MetaCyc: (2E,6E)-farnesyl diphosphate => sesquithujene + diphosphate
- Rhea: (2E,6E)-farnesyl diphosphate = 7-epi-sesquithujene + diphosphate
- ModelSEED: Farnesyldiphosphate = PPi + H+ + 7-epi-Sesquithujene

Names: (2E,6E)-farnesyl-diphosphate diphosphate-lyase (7-epi-sesquithujene-forming); R09901; sesquithujene synthase; 7-epi-sesquithujene synthase
EC numbers: 4.2.3.101 (7-epi-sesquithujene synthase); 4.2.3.102 (sesquithujene synthase)
Source identifiers: KEGG R09901, MetaCyc RXN-12838, Rhea 31995, ModelSEED rxn16739
MetaNetX MNXR150679
